hsa-miR-193a-5p
Organism: Homo sapiens
Identifier: MIMAT0004614

Regulation collected from pathway and interaction resources:
RXRA (Retinoic acid receptor RXR-alpha) represses transcription of hsa-miR-193a-5p [TransmiR; PMID 21670079, 24963038]
E2F6 (Transcription factor E2F6) represses transcription of hsa-miR-193a-5p [TransmiR; PMID 25545504]
HIF1A (Hypoxia-inducible factor 1-alpha) induces transcription of hsa-miR-193a-5p [TransmiR; PMID 25129238]
MAX (Protein max) represses transcription of hsa-miR-193a-5p [TransmiR; PMID 21670079]
TP63 (Tumor protein 63) represses transcription of hsa-miR-193a-5p [TransmiR; PMID 21436470]
TP73 (Tumor protein p73) induces transcription of hsa-miR-193a-5p [TransmiR; PMID 21436470]